MNXR134694: R06625

Reaction: 3 malonyl-CoA = (3,5-dihydroxyphenyl)acetyl-CoA + H2O
Not balanced or not checked.
Compounds:
- malonyl-CoA (MNXM1106093; chebi:57384), C24H33N7O19P3S, charge -5, SMILES CC(C)(COP(=O)([O-])OP(=O)([O-])OC[C@H]1O[C@@H](N2C=NC3=C2N=CN=C3N)[C@H](O)[C@@H]1OP(=O)([O-])[O-])[C@@H](O)C(=O)NCCC(=O)NCCSC(=O)CC(=O)[O-]
- (3,5-dihydroxyphenyl)acetyl-CoA (MNXM1107614; chebi:84554), C29H38N7O19P3S, charge -4, SMILES CC(C)(COP(=O)([O-])OP(=O)([O-])OC[C@H]1O[C@@H](N2C=NC3=C2N=CN=C3N)[C@H](O)[C@@H]1OP(=O)([O-])[O-])[C@@H](O)C(=O)NCCC(=O)NCCSC(=O)CC1=CC(O)=CC(O)=C1
- H2O (WATER; mnx:WATER), H2O, charge 0, SMILES [H]O[H]

The same reaction in each source database:
- ModelSEED rxn04474 (R06625): 3 Malonyl-CoA = H2O + 3,5-Dihydroxyphenylacetyl-CoA
